Tetrachlorodibenzodioxin
Rattus, Comparative Toxicogenomics Database, MeSH D013749

Tetrachlorodibenzodioxin results in increased expression of:
- ALDH3A1, CYP1A1, CYP1A2, CYP1B1, NQO1, UGT1A1 (PMID 15993909)

Tetrachlorodibenzodioxin results in increased expression of mRNA:
- AHRR, CYP1A1 (PMID 15013435)
- UGT1A6, UGT1A7 (PMID 15716479)
- CYP1A2 (PMID 15664428)

Tetrachlorodibenzodioxin results in increased expression of protein:
- CYP1A1 (PMID 15716479)
